EC 2.8.3.28: phenylsuccinyl-CoA transferase (BRENDA)
BRENDA pathways: toluene degradation
KEGG pathways: Microbial metabolism in diverse environments
MetaCyc pathways: toluene degradation to benzoyl-CoA (anaerobic)

Protein:
- Aromatoleum aromaticum [Schuehle 2016]

Substrates and products:
- no activity with acetyl-CoA, benzylmalonate, and cinnamate; Aromatoleum aromaticum [Schuehle 2016]
- (R)-benzylsuccinate + succinyl-CoA -> (R)-2-benzylsuccinyl-CoA + succinate (52% activity compared to (R/S)-phenylsuccinate); Aromatoleum aromaticum [Schuehle 2016]
- (R/S)-benzylsuccinate + (R/S)-phenylsuccinyl-CoA -> (R/S)-benzylsuccinyl-CoA + (R/S)-phenylsuccinate (10% activity compared to (R/S)-phenylsuccinate plus succinyl-CoA); Aromatoleum aromaticum [Schuehle 2016]
- (R/S)-benzylsuccinate + succinyl-CoA -> (R/S)-2-benzylsuccinyl-CoA + succinate (44% activity compared to (R/S)-phenylsuccinate); Aromatoleum aromaticum [Schuehle 2016]
- (R/S)-phenylsuccinate + (R/S)-benzylsuccinyl-CoA -> (R/S)-phenylsuccinyl-CoA + (R/S)-benzylsuccinate (46% activity compared to (R/S)-phenylsuccinate plus succinyl-CoA); Aromatoleum aromaticum [Schuehle 2016]
- (R/S)-phenylsuccinate + succinyl-CoA -> (R/S)-2-phenylsuccinyl-CoA + (R/S)-3-phenylsuccinyl-CoA + succinate (100% activity, (R/S)-phenylsuccinate is converted to an equal mixture of both regioisomers (2- and 3-phenylsuccinyl-CoA)); Aromatoleum aromaticum [Schuehle 2016]
- (S)-benzylsuccinate + succinyl-CoA -> (S)-2-benzylsuccinyl-CoA + succinate (36% activity compared to (R/S)-phenylsuccinate); Aromatoleum aromaticum [Schuehle 2016]
- 2'-(2-aminophenyl)succinate + succinyl-CoA -> 3'-(2-aminophenyl)succinyl-CoA + succinate; Aromatoleum aromaticum [Schuehle 2016]
- 2-oxoindole-3-acetate + succinyl-CoA -> 2-oxoindole-3-acetyl-CoA + succinate (58% activity compared to (R/S)-phenylsuccinate); Aromatoleum aromaticum [Schuehle 2016]
- indole-3-acetate + succinyl-CoA -> indole-3-acetyl-CoA + succinate (80% activity compared to (R/S)-phenylsuccinate); Aromatoleum aromaticum [Schuehle 2016]

Metals and ions:
- Mg2+ (2 mM used in assay conditions); Aromatoleum aromaticum [Schuehle 2016]

KM:
- 0.018 mM for (R/S)-phenylsuccinyl-CoA (at pH 8.0, temperature not specified in the publication); Aromatoleum aromaticum [Schuehle 2016]
- 0.064 mM for (S)-benzylsuccinate (at pH 8.0, temperature not specified in the publication); Aromatoleum aromaticum [Schuehle 2016]
- 0.078 mM for (R/S)-benzylsuccinate (at pH 8.0, temperature not specified in the publication); Aromatoleum aromaticum [Schuehle 2016]
- 0.082 mM for (R/S)-benzylsuccinyl-CoA (at pH 8.0, temperature not specified in the publication); Aromatoleum aromaticum [Schuehle 2016]
- 0.092 mM for (R)-benzylsuccinate (at pH 8.0, temperature not specified in the publication); Aromatoleum aromaticum [Schuehle 2016]
- 0.103 mM for 2-oxoindole-3-acetate (at pH 8.0, temperature not specified in the publication); Aromatoleum aromaticum [Schuehle 2016]
- 0.142 mM for indole-3-acetate (at pH 8.0, temperature not specified in the publication); Aromatoleum aromaticum [Schuehle 2016]
- 0.178 mM for (R/S)-phenylsuccinate (at pH 8.0, temperature not specified in the publication); Aromatoleum aromaticum [Schuehle 2016]

Specific activity:
- 0.024 µmol/min/mg (with (R/S)-benzylsuccinate plus (R/S)-phenylsuccinyl-CoA as substrates, at pH 8.0, temperature not specified in the publication); Aromatoleum aromaticum [Schuehle 2016]
- 0.085 µmol/min/mg (with (S)-benzylsuccinate plus succinyl-CoA as substrates, at pH 8.0, temperature not specified in the publication); Aromatoleum aromaticum [Schuehle 2016]
- 0.103 µmol/min/mg (with (R/S)-benzylsuccinate plus succinyl-CoA as substrates, at pH 8.0, temperature not specified in the publication); Aromatoleum aromaticum [Schuehle 2016]
- 0.108 µmol/min/mg (with (R/S)-phenylsuccinate plus (R/S)-benzylsuccinyl-CoA as substrates, at pH 8.0, temperature not specified in the publication); Aromatoleum aromaticum [Schuehle 2016]
- 0.122 µmol/min/mg (with (R)-benzylsuccinate plus succinyl-CoA as substrates, at pH 8.0, temperature not specified in the publication); Aromatoleum aromaticum [Schuehle 2016]
- 0.136 µmol/min/mg (with 2-oxoindole-3-acetate plus succinyl-CoA as substrates, at pH 8.0, temperature not specified in the publication); Aromatoleum aromaticum [Schuehle 2016]
- 0.188 µmol/min/mg (with indole-3-acetate plus succinyl-CoA as substrates, at pH 8.0, temperature not specified in the publication); Aromatoleum aromaticum [Schuehle 2016]
- 0.235 µmol/min/mg (with (R/S)-phenylsuccinate plus succinyl-CoA as substrates, at pH 8.0, temperature not specified in the publication); Aromatoleum aromaticum [Schuehle 2016]

Subunits:
- x * 40000, Strep-tagged enzyme, SDS-PAGE; Aromatoleum aromaticum [Schuehle 2016]
- x * 45000, Strep-tagged enzyme, calculated from amino acid sequence; Aromatoleum aromaticum [Schuehle 2016]

Cloning:
- expressed in Escherichia coli DH5alpha cells; Aromatoleum aromaticum [Schuehle 2016]

Purification:
- strep-tactin affinity column chromatography; Aromatoleum aromaticum [Schuehle 2016]

Names used:
- IaaL; Aromatoleum aromaticum [Schuehle 2016]

References:
[Schuehle 2016] Schuehle, K.; Nies, J.; Heider, J. An indoleacetate-CoA ligase and a phenylsuccinyl-CoA transferase involved in anaerobic metabolism of auxin (2016), Environ. Microbiol., 18, 3120-3132 .